# The Phosphate:Na+ Symporter (PNaS) Family (TC 2.A.58)

Transporter Classification Database family. Class 2: Electrochemical Potential-driven Transporters; subclass 2.A: Porters (uniporters, symporters, antiporters).

The PNaS family includes several functionally characterized, sodium-dependent, inorganic phosphate (Pi) transporter (NPT2 or NptA) proteins from mammals. Other animals, including fish and the worm, C. elegans, possess functionally uncharacterized homologues. One closely related bacterial protein, NptA of Vibrio cholerae, resembles the animal proteins (34% identity; 51% similarity to many mammalian Npt2 symporters), but it has close homologues in many bacterial phyla.There are two subfamilies; one includes eukaryotic and prokaryotic proteins, and the other, only bacterial homologues. The bacterial proteins are found in many bacteria including E. coli (543 aas; TC# 2.A.58.2.1; 9 putative TMSs) and Bacillus subtilis (310 aas; TC# 2.A.58.2.5; 8 putative TMSs). The bacterial homologue, NptA of V. cholerae has 10 putative TMSs. The well-characterized mammalian proteins are found in renal (IIa isoform) and intestinal (IIb isoform) brush border membranes and are about 640 amino acyl residues long with 8-12 putative TMSs. The N- and C-termini are in the cytoplasm, and a large hydrophilic loop is localized between TMSs 3 and 4. While IIa isoforms are pH-dependent, IIb isoforms are pH-independent (de la Horra et al., 2000). Members of this family have been reported to have the CNT2 fold (Ferrada and Superti-Furga 2022).

Mammalian porters of the PNaS family may catalyze cotransport of 3 Na+ with 1 inorganic phosphate. In response to parathyroid hormone and dietary inorganic phosphate, the renal cotransporter is rapidly inserted into and retrieved from the renal brush border membrane in a fashion similar to that by which the glucose transporter (Glut4) (TC# 2.A.1.1) is regulated by insulin, and aquaporins 1 and 2 (TC# 1.A.8.1) are regulated by vasopressin (Levi et al., 1999). The renal type IIa PNaS member is a functional monomer (Kohler et al., 2001), but it interacts with PDZ proteins which probably mediate apical sorting, parathyroid hormone-controlled endocytosis and/or lysosomal sorting of internalized transporter (Gisler et al., 2001). A single organism may have multiple paralogues of the PNaS family. All of these proteins exhibit an internal repeat that probably arose by a tandem intragenic duplication event. Their properties and mechanisms of action have been reviewed (Forster 2019).

The transport reaction catalyzed by the mammalian proteins is:

Pi (out) + 3 Na+ (out) ⇌ Pi (in) + 3 Na+ (in).